Organism: Escherichia coli K-12 MG1655
EC: 2.7.1.-
Location: Cell inner membrane; Multi-pass membrane protein
General function: Involved in protein-N(PI)-phosphohistidine-sugar phosphotransferase activity
Specific function: The phosphoenolpyruvate-dependent sugar phosphotransferase system (sugar PTS), a major carbohydrate active -transport system, catalyzes the phosphorylation of incoming sugar substrates concomitantly with their translocation across the cell membrane. This system is involved in arbutin, cellobiose, and salicin transport

Reactions
Protein EIIB N(pi)-phospho-L-histidine/cysteine + Sucrose => protein EIIB + sugar phosphate (PMID 22102590)
Protein N(pi)-phospho-L-histidine + Sugar <=> Protein histidine + Sugar phosphate (R03076)
Protein N(pi)-phospho-L-histidine + Salicin <=> Protein histidine + Salicin 6-phosphate

Pathways
Amino sugar and nucleotide sugar metabolism (ec00520); Ascorbate and aldarate metabolism (ec00053); Fructose and mannose metabolism (ec00051); Galactose metabolism (ec00052); Glycolysis / Gluconeogenesis (ec00010); Metabolic pathways (eco01100); Microbial metabolism in diverse environments (ec01120); Pentose phosphate pathway (ec00030); Starch and sucrose metabolism (ec00500)

Metabolites
Arbutin 6-phosphate; Cellobiose; Phosphoenolpyruvic acid; Pyruvic acid; Salicin; Salicin 6-phosphate; Sucrose

Gene Ontology
Component: cell part; integral to membrane; intrinsic to membrane; membrane; membrane part
Function: carbohydrate transmembrane transporter activity; cation transmembrane transporter activity; cation:sugar symporter activity; ion transmembrane transporter activity; protein-N(PI)-phosphohistidine-sugar phosphotransferase activity; solute:cation symporter activity; substrate-specific transmembrane transporter activity; sugar:hydrogen symporter activity; transmembrane transporter activity; transporter activity
Process: carbohydrate transport; establishment of localization; phosphoenolpyruvate-dependent sugar phosphotransferase system; transport

References
PMID 9278503, PMID 15919996, PMID 1630307, PMID 16738553, PMID 16397293

Protein: PTS system arbutin-, cellobiose-, and salicin-specific EIIBC component (ascF, b2715, UniProt P24241); also called EIIBC-Asc, EII-Asc, Arbutin-, cellobiose-, and salicin-specific phosphotransferase enzyme IIB component, PTS system arbutin-, cellobiose-, and salicin-specific EIIB component, Arbutin, cellobiose, and salicin permease IIC component, PTS system arbutin-, cellobiose-, and salicin-specific EIIC component